Reaction: 2-Phenyl-1-propanol (MNXM116977) + 3,4-dimethoxybenzaldehyde (MNXM2607) = 2-phenylpropanal (MNXM116994) + (3,4-dimethoxyphenyl)methanol (MNXM730489)
Mass and charge balanced.
Compounds:
- 2-Phenyl-1-propanol (MNXM116977; chebi:193640), C9H12O, charge 0, SMILES CC(CO)C1=CC=CC=C1
- 3,4-dimethoxybenzaldehyde (MNXM2607; chebi:17098), C9H10O3, charge 0, SMILES COC1=C(OC)C=C(C=O)C=C1
- 2-phenylpropanal (MNXM116994; chebi:149463), C9H10O, charge 0, SMILES CC(C=O)C1=CC=CC=C1
- (3,4-dimethoxyphenyl)methanol (MNXM730489; chebi:62150), C9H12O3, charge 0, SMILES COC1=C(OC)C=C(CO)C=C1

The same reaction in each source database:
- SABIO-RK: Veratryl alcohol + 2-Phenylpropionaldehyde = Veratraldehyde + 2-Phenylpropanol

Names: alcohol dehydrogenase (nicotinoprotein)
EC numbers: 1.1.99.36 (alcohol dehydrogenase (nicotinoprotein))
Source identifiers: SABIO-RK 14281
MetaNetX MNXR172171
